Organism: Staphylococcus aureus (strain MW2)

Sub-pathway: D-glyceraldehyde 3-phosphate and glycerone phosphate from D-glucose
Step 2 of 4: Glucose-6-phosphate isomerase, gene pgi (MW0844), UniProt Q8NXF1, EC 5.3.1.9
  alpha-D-glucose 6-phosphate = beta-D-fructose 6-phosphate [RHEA:11816]
  Location: Cytoplasm
  Evidence for the pathway: by sequence model
Step 3 of 4: ATP-dependent 6-phosphofructokinase, gene pfkA (MW1642), UniProt P65695, EC 2.7.1.11
  beta-D-fructose 6-phosphate + ATP = beta-D-fructose 1,6-bisphosphate + ADP + H(+) [RHEA:16109]
  Cofactors: Mg(2+)
  Regulation: Allosterically activated by ADP and other diphosphonucleosides, and allosterically inhibited by phosphoenolpyruvate.
  Location: Cytoplasm
  Evidence for the pathway: by sequence model
Step 4 of 4: Fructose-bisphosphate aldolase, gene fba (MW2049), UniProt P67478, EC 4.1.2.13
  beta-D-fructose 1,6-bisphosphate = D-glyceraldehyde 3-phosphate + dihydroxyacetone phosphate [RHEA:14729]
  Cofactors: Zn(2+)
  Function: Catalyzes the aldol condensation of dihydroxyacetone phosphate (DHAP or glycerone-phosphate) with glyceraldehyde 3-phosphate (G3P) to form fructose 1,6-bisphosphate (FBP) in gluconeogenesis and the reverse reaction in glycolysis.
Step 4 of 4: Fructose-bisphosphate aldolase class 1, gene fda (MW2525), UniProt Q8NUM5, EC 4.1.2.13
  beta-D-fructose 1,6-bisphosphate = D-glyceraldehyde 3-phosphate + dihydroxyacetone phosphate [RHEA:14729]

Sub-pathway: D-glyceraldehyde 3-phosphate from glycerone phosphate
Step 1 of 1: Triosephosphate isomerase, gene tpiA (MW0736), UniProt P68824, EC 5.3.1.1
  D-glyceraldehyde 3-phosphate = dihydroxyacetone phosphate [RHEA:18585]
  Location: Cytoplasm
  Evidence for the pathway: by sequence model

Sub-pathway: pyruvate from D-glyceraldehyde 3-phosphate
Step 1 of 5: Glyceraldehyde-3-phosphate dehydrogenase 1, gene gapA1 (MW0734), UniProt P0A037, EC 1.2.1.12
  D-glyceraldehyde 3-phosphate + phosphate + NAD(+) = (2R)-3-phospho-glyceroyl phosphate + NADH + H(+) [RHEA:10300]
  Location: Cytoplasm
  Function: Catalyzes the oxidative phosphorylation of glyceraldehyde 3-phosphate (G3P) to 1,3-bisphosphoglycerate (BPG) using the cofactor NAD. The first reaction step involves the formation of a hemiacetal intermediate between G3P and a cysteine residue, and this hemiacetal intermediate is then oxidized to a thioester, with concomitant reduction of NAD to NADH. The reduced NADH is then exchanged with the second NAD, and the thioester is attacked by a nucleophilic inorganic phosphate to produce BPG.
  Evidence for the pathway: curator inference
Step 1 of 5: Glyceraldehyde-3-phosphate dehydrogenase 2, gene gapA2 (MW1630), UniProt P64181, EC 1.2.1.12
  D-glyceraldehyde 3-phosphate + phosphate + NAD(+) = (2R)-3-phospho-glyceroyl phosphate + NADH + H(+) [RHEA:10300]
  Location: Cytoplasm
  Evidence for the pathway: curator inference
Step 2 of 5: Phosphoglycerate kinase, gene pgk (MW0735), UniProt P68821, EC 2.7.2.3
  (2R)-3-phosphoglycerate + ATP = (2R)-3-phospho-glyceroyl phosphate + ADP [RHEA:14801]
  Location: Cytoplasm
Step 3 of 5: 2,3-bisphosphoglycerate-dependent phosphoglycerate mutase, gene gpmA (MW2339), UniProt P65709, EC 5.4.2.11
  (2R)-2-phosphoglycerate = (2R)-3-phosphoglycerate [RHEA:15901]
  Function: Catalyzes the interconversion of 2-phosphoglycerate and 3-phosphoglycerate.
  Evidence for the pathway: by sequence model
Step 3 of 5: 2,3-bisphosphoglycerate-independent phosphoglycerate mutase, gene gpmI (MW0737), UniProt Q8NXL5, EC 5.4.2.12
  (2R)-2-phosphoglycerate = (2R)-3-phosphoglycerate [RHEA:15901]
  Cofactors: Mn(2+)
  Evidence for the pathway: by sequence model
Step 4 of 5: Enolase, gene eno (MW0738), UniProt P64079, EC 4.2.1.11
  (2R)-2-phosphoglycerate = phosphoenolpyruvate + H2O [RHEA:10164]
  Cofactors: Mg(2+)
  Location: Cytoplasm. Secreted. Cell surface
  Function: Catalyzes the reversible conversion of 2-phosphoglycerate (2-PG) into phosphoenolpyruvate (PEP). It is essential for the degradation of carbohydrates via glycolysis.
  Evidence for the pathway: by sequence model
Step 5 of 5: Pyruvate kinase, gene pyk (MW1641), UniProt Q7A0N4, EC 2.7.1.40
  pyruvate + ATP = phosphoenolpyruvate + ADP + H(+) [RHEA:18157]
  Cofactors: Mg(2+), K(+)

Pathway: glycolysis (carbohydrate degradation) in Staphylococcus aureus (strain MW2).
